Candidate Homo sapiens genes, from OCR of the figure and alias matching: AMBRA1, SMAD4, ALDH1B1, SOCS3, PTEN, CTNNB1, STAT3
Candidate Mus musculus genes, from OCR of the figure and alias matching: Ambra1, Smad4, Aldh1b1, Socs3, Pten, Ctnnb1, Stat3, Myc

Caption: The major AMBRA1-related signaling pathways in cancer. AMBRA1 ubiquitinates cyclin D to promote its proteasomal degradation. AMBRA1 inhibits the proliferation, invasion, and metastasis of melanoma by inhibiting the phosphoactivation of FAK1. AMBRA1 inhibits the activity of c-MYC by enhancing the activity of PP2A, thereby inhibiting the proliferation and tumorigenesis of cancer cells, whereas AMBRA1 also promotes the activity of c-MYC through SOCS3/STAT3 pathway, enhancing tumor stem potential, growth, and migration of MBGroup3 stem cells. AMBRA1 promotes chemoresistance and survival in breast cancer cells through the AKT-FOXO1-BIM axis. AMBRA1 inhibits tumorigenesis and carcinogenesis by ubiquitylating ALDH1B1, a cancer stem cell marker. AMBRA1 mediates non-proteolytic polyubiquitylation of SMAD4 to enhance its transcriptional functions. Consequently, AMBRA1 potentiated TGFβ signaling and critically promoted TGFβ-induced epithelial-to-mesenchymal transition, migration, and invasion of breast cancer cells.
Paper: AMBRA1 and its role as a target for anticancer therapy. Xiang Li, et al. Front Oncol. 2022;12:946086. PMC9551033, F4
Pathway figure: AMBRA1 and its role as a target for anticancer therapy
